Organism: Homo sapiens

Regulation collected from pathway and interaction resources:
- GATA2 (Endothelial transcription factor GATA-2) induces transcription of [this gene product] [ExTRI, NTNU.Curated, PAZAR, DoRothEA confidence D; PMID 18849568]
- GATA3 (Trans-acting T-cell-specific transcription factor GATA-3) induces transcription of [this gene product] [ExTRI, NTNU.Curated; PMID 18849568]

Intercellular roles and location: intracellular, transmembrane, transmembrane predicted

Target: CHST2
Identifier: Q9Y4C5
Protein name: Carbohydrate sulfotransferase 2